MNXR173751: D-glucose-6-phosphate:F420 1-oxidoreductase

Reaction: 6-phospho-D-glucono-1,5-lactone + Reduced coenzyme F420 + 4 H(+) = alpha-D-glucose 6-phosphate + coenzyme gamma-F420-2
Mass and charge balanced.
Compounds:
- 6-phospho-D-glucono-1,5-lactone (MNXM1104491; chebi:57955), C6H9O9P, charge -2, SMILES O=C1O[C@H](COP(=O)([O-])[O-])[C@@H](O)[C@H](O)[C@H]1O
- Reduced coenzyme F420 (MNXM1370085; seedM:cpd00792), C29H34N5O18P, charge -4, SMILES C[C@H](OP(=O)([O-])OC[C@@H](O)[C@@H](O)[C@@H](O)CN1C2=CC(O)=CC=C2CC2C(=O)NC(=O)N=C21)C(=O)N[C@@H](CCC(=O)N[C@@H](CCC(=O)[O-])C(=O)[O-])C(=O)[O-]
- H(+) (MNXM1; mnx:PROTON), H, charge 1, SMILES [H+]
- alpha-D-glucose 6-phosphate (MNXM1105855; chebi:58225), C6H11O9P, charge -2, SMILES O=P([O-])([O-])OC[C@H]1O[C@H](O)[C@H](O)[C@@H](O)[C@@H]1O
- coenzyme gamma-F420-2 (MNXM1364225; chebi:16848), C29H36N5O18P, charge 0, SMILES C[C@H](OP(=O)(O)OC[C@@H](O)[C@@H](O)[C@@H](O)CN1C2=CC(O)=CC=C2C=C2C(=O)NC(=O)N=C21)C(=O)N[C@@H](CCC(=O)N[C@@H](CCC(=O)O)C(=O)O)C(=O)O
EC numbers: 1.1.98.2 (glucose-6-phosphate dehydrogenase (coenzyme-F420))

The same reaction in each source database:
- ModelSEED rxn16393 (D-glucose-6-phosphate:F420 1-oxidoreductase; R09550): H+ + Coenzyme F420 + alpha-D-Glucose 6-phosphate = Reduced coenzyme F420 + 6-phospho-D-glucono-1-5-lactone
